hsa-miR-6870-3p
Homo sapiens, miRTarBase

Content: experimentally tested microRNA to target interactions; genes are those of the organism named

Repressed targets with strong evidence (1):
- TOLLIP (toll interacting protein): Luciferase reporter assay, Western blotting (site GCCUGUGUCAGGUGUGGAUGAGG); PMID 36184551

Weak evidence from HITS-CLIP, PMID 19536157 (25):
ABL2, BEND6, FANCD2, GTPBP4, HACD4, HLCS, HMGCLL1, KANSL1, LTB4R2, PCDH17, PLA2G2C, PRKX, PTPN11, RBM48, SIGLEC10, SPA17, SURF4, SYNJ2BP, TIGAR, TNPO2, TRAF1, TRIM27, TRIM35, TSKU, TTLL11

Weak evidence from HITS-CLIP, PMID 23313552 (2):
SLC2A1, GNG12

Weak evidence from HITS-CLIP, PMID 23824327 (27):
ADPRH, ANKMY1, ATP5F1A, C2orf15, CAPN6, CES4A, CTU1, DCTN5, ELOVL4, EXTL3, FBXO21, G3BP2, HMGB1, LYRM7, RBM27, RORA, SIX6, SMARCE1, TBC1D25, TM4SF20, TMEM100, VEGFA, YAE1, YY1, ZNF195,
ZNF512B, ZNF638

Weak evidence from HITS-CLIP, PMID 27418678 (2):
SAMD4A, SH3TC2

Weak evidence from HITS-CLIP, PMID 28735896 (2):
THRB USH1G

Weak evidence from PAR-CLIP, PMID 20371350 (2):
- NDUFA7 (NADH:ubiquinone oxidoreductase subunit A7)
- PRAMEF1 (PRAME family member 1)

Weak evidence from PAR-CLIP, PMID 21572407 (4):
- ACTB (actin beta)
- FRS2 (fibroblast growth factor receptor substrate 2)
- KLF3 (KLF transcription factor 3)
- MRPL34 (mitochondrial ribosomal protein L34)

Weak evidence from PAR-CLIP, PMID 22012620 (5):
BORCS5 CBY1 CNNM2 KCNJ1 ZNF626

Weak evidence from PAR-CLIP, PMID 23446348 (2):
- H1-0 (H1.0 linker histone)
- EIF5 (eukaryotic translation initiation factor 5)

Weak evidence from PAR-CLIP, PMID 23592263 (1):
PIN1

Weak evidence from PAR-CLIP, PMID 26701625 (2):
- SMCR8 (SMCR8-C9orf72 complex subunit)
- UBL5 (ubiquitin like 5)
